A lipid-related gene of Danio rerio (LIPID MAPS Proteome Database).

EC Number: 3.1.3.25
Catalytic Activity: Myo-inositol phosphate + H(2)O = myo-inositol + phosphate.
Cofactor: Name=Mg(2+); Xref=ChEBI:CHEBI:18420; Evidence={ECO:0000250};
Pathway: Polyol metabolism; myo-inositol biosynthesis; myo- inositol from D-glucose 6-phosphate: step 2/2.
Similarity: Belongs to the inositol monophosphatase family. {ECO:0000305}.
Subcellular Location: Membrane {ECO:0000305}; Single-pass membrane protein {ECO:0000305}.
KEGG pathways: Inositol phosphate metabolism; Metabolic pathways; Sulfur metabolism
GO function: inositol monophosphate 1-phosphatase activity (IEA); inositol monophosphate 3-phosphatase activity (IEA); inositol monophosphate 4-phosphatase activity (IEA); metal ion binding (IEA)
GO process: inositol biosynthetic process (IEA); phosphatidylinositol phosphorylation (IEA)
GO component: integral component of membrane (IEA)
Domains: Inositol monophosphatase, conserved site; Inositol_monophosphatase

Name of this entry: impad1, inositol monophosphatase domain containing 1 (Danio rerio).